Reaction: 1,2-Diacyl-sn-glycerol(20:5(5Z,8Z,11Z,14Z,17Z)/16:2(9Z,12Z)) (MNXM1091565) + UDP-alpha-D-galactose (MNXM1104754) = 1,2-Diacyl-3-O-galactosyl-sn-glycerol(20:5(5Z,8Z,11Z,14Z,17Z)/16:2(9Z,12Z)) (MNXM1093379) + UDP (MNXM1102128)
Not balanced or not checked.
Compounds:
- 1,2-Diacyl-sn-glycerol(20:5(5Z,8Z,11Z,14Z,17Z)/16:2(9Z,12Z)) (MNXM1091565; biggM:12dgr205n3162n4)
- UDP-alpha-D-galactose (MNXM1104754; chebi:66914), C15H22N2O17P2, charge -2, SMILES O=C1C=CN([C@@H]2O[C@H](COP(=O)([O-])OP(=O)([O-])O[C@H]3O[C@H](CO)[C@H](O)[C@H](O)[C@H]3O)[C@@H](O)[C@H]2O)C(=O)N1
- 1,2-Diacyl-3-O-galactosyl-sn-glycerol(20:5(5Z,8Z,11Z,14Z,17Z)/16:2(9Z,12Z)) (MNXM1093379; biggM:mgdg205n3162n4)
- UDP (MNXM1102128; chebi:58223), C9H11N2O12P2, charge -3, SMILES O=C1C=CN([C@@H]2O[C@H](COP(=O)([O-])OP(=O)([O-])[O-])[C@@H](O)[C@H]2O)C(=O)N1

The same reaction in each source database:
- BiGG: H+ + UDP C9H11N2O12P2 + 1,2-Diacyl-3-O-galactosyl-sn-glycerol(20:5(5Z,8Z,11Z,14Z,17Z)/16:2(9Z,12Z)) = UDPgalactose + 1,2-Diacyl-sn-glycerol(20:5(5Z,8Z,11Z,14Z,17Z)/16:2(9Z,12Z))

Names: Monogalactosyldiacylglycerol synthase(20:5(5Z,8Z,11Z,14Z,17Z)/16:2(9Z,12Z))

Source identifiers: BiGG MGDGS_EPA_HDDE_h
MetaNetX MNXR159657
